Gene cluster studied by experiment.
Organism: Flavobacterium johnsoniae
Genome: NC_009441.1 , 1373643-1389113
Loci: Fjoh_1208-Fjoh_1215
Evidence: growth assay
PMID: 19717629

Genes in order:

FJOH_RS26195, 1-3117 (-): CAZyme, GH13 + CBM26
FJOH_RS06295, 3441-5621 (-): CAZyme, GH97
FJOH_RS06300, 5670-7052 (-): CAZyme, GH13
FJOH_RS06305, 7158-8240 (-): hypothetical protein
FJOH_RS06310, 8254-9762 (-): transporter, TC 8.A.46.1.5
FJOH_RS06315, 9771-13043 (-): transporter, TC 1.B.14.6.1
FJOH_RS06320, 13174-14352 (-): signal transduction protein, FecR
FJOH_RS06325, 14908-15471 (-): transcription factor, GerE,DBD-SUPERFAMILY + 0039939

Name of this entry: alpha-glucan degradation locus of Flavobacterium johnsoniae (PUL0473).